grhd (ZFIN:ZDB-GENE-150701-5)
GO-CAM causal activity model. Organism: Danio rerio.

Annotated activities:
- ZDB-GENE-150701-5 acts causally upstream of or within habituation [mutant phenotype: PMID 25754827]